MNXR160546: PEtransport

Reaction: Phosphatidyl ethanolamine(plasmodium,C18:1,C18:1) [side 1] = Phosphatidyl ethanolamine(plasmodium,C18:1,C18:1) [side 2]
Mass and charge balanced. Transport between compartments.
Compounds:
- Phosphatidyl ethanolamine(plasmodium,C18:1,C18:1) (MNXM1093925; biggM:pe_pf_18_1_18_1)

The same reaction in each source database:
- BiGG PEt_18_1_18_1 (PEtransport): Phosphatidyl ethanolamine(plasmodium,C18:1,C18:1) [cytosol] = Phosphatidyl ethanolamine(plasmodium,C18:1,C18:1) [endoplasmic reticulum]
